Candidate Homo sapiens genes, from OCR of the figure and alias matching: SOX2, ALDH1A1, NANOG, CTNNB1, FOXJ1

Caption: The regulation of Metastatic CSCs. Different signaling pathways activate ALDH1A1, OCT4 and SOX2, which activates β-catenin to induce EMT. At the same time OCT4/SOX2 regulates EMT in a β-catenin independent way also. NANOG inhibits β-catenin, but activates EMT through other pathway. When there is induction of EMT, epithelial cells might acquire stemness and metastatic ability, and gradually lose the stemness. The hybrid cells showing stemness property and metastatic property together are the metastasis initiating cells (MICs).
Paper: Reporters of Cancer Stem Cells as a Tool for Drug Discovery. Amrutha Mohan, et al. Front Oncol. 2021;11:669250. PMC8100607, F3
Pathway figure: Reporters of Cancer Stem Cells as a Tool for Drug Discovery
